NMNAT2 (Homo sapiens): relations recorded in Recon X
The pairs below are inferred automatically from reactions and complexes. Any citations are for those, not for the pair itself.

NMNAT2 catalyses a step that follows the step catalysed by ALDH1A3 [PMID 11579996, 11946484, 12574164, 14516279]; ALDH3A1 [PMID 11579996, 11946484, 12574164, 14516279]; ALDH3B1 [PMID 11579996, 11946484, 12574164, 14516279]; ALDH3B2 [PMID 11579996, 11946484, 12574164, 14516279]; NMRK1 [PMID 8809081, 10613898, 12359228, 14516279, 15137942, 16118205 and 4 more].
NMNAT2 catalyses a step that precedes the step catalysed by ALDH1A3 [PMID 11579996, 11946484, 12574164, 14516279]; ALDH3A1 [PMID 11579996, 11946484, 12574164, 14516279]; ALDH3B1 [PMID 11579996, 11946484, 12574164, 14516279]; ALDH3B2 [PMID 11579996, 11946484, 12574164, 14516279]; NADK [PMID 11594753, 12359228]; NADSYN1 [PMID 12359228, 12547821, 12574164, 14516279, 16118205, 17402747]; NT5C2 [PMID 12574164, 14516279]; PPA1 [PMID 656444, 4130389, 6022858, 10542310, 12359228, 12801912 and 6 more].
NMNAT2 controls consumption of Diphosphate; NAD(1-); NMN(-) [PMID 12359228, 14516279, 16118205, 17402747]; deamido-NAD(+) [PMID 12574164, 14516279]; nicotinate D-ribonucleotide(2-) [PMID 12359228, 12574164, 14516279].
NMNAT2 controls production of Diphosphate; NAD(1-) [PMID 12359228]; NMN(-); deamido-NAD(+) [PMID 12359228, 12574164, 14516279, 16118205, 17402747]; nicotinate D-ribonucleotide(2-) [PMID 12574164, 14516279].